f7 (ZFIN:ZDB-GENE-010814-1)
GO-CAM causal activity model. Organism: Danio rerio.

Annotated activities:
- f7 acts causally upstream of or within blood coagulation, fibrin clot formation [mutant phenotype: PMID 23954211]